Wif1 (MGI:MGI:1344332)
Organism: Mus musculus
Type: Gene Ontology causal activity model

Annotated activities:
- Wif1 has Wnt-protein binding [sequence orthology: PMID 10201374]
- Wif1 acts causally upstream of or within negative regulation of Wnt signaling pathway [sequence orthology: PMID 10201374]
- Wif1 acts causally upstream of or within positive regulation of fat cell differentiation [direct assay: PMID 12055200]